Organism: Desulfovibrio desulfuricans subsp. desulfuricans str. ATCC 27774
Source: RegPrecise 3
Regulator type: Transcription factor
Size: 6 genes in 2 operons
Method: comparative genomics reconstruction; positions are relative to the first gene's start codon

Regulated operons:
Operon Ddes_1437-Ddes_1438
  Sites: CCATCCATTTTTGCGACG at -479 (score 4.3); CGACGCATTTTTGCAACA at -466 (score 5.4); AGCTGCAAACTTGCGACT at -344 (score 4.7)
  Ddes_1437: amidohydrolase family protein
  Ddes_1438: major facilitator superfamily MFS_1
Operon Ddes_1436-Ddes_1435-Ddes_1434-Ddes_1433
  Sites: AGTCGCAAGTTTGCAGCT at -398 (score 4.7); TGTTGCAAAAATGCGTCG at -276 (score 5.4); CGTCGCAAAAATGGATGG at -263 (score 4.3); TGGTGCAAAAAAGCATCA at -222 (score 5)
  Ddes_1436: Pyruvate formate-lyase (EC 2.3.1.54)
  Ddes_1435: Pyruvate formate-lyase activating enzyme (EC 1.97.1.4)
  Ddes_1434: PAS modulated sigma54 specific transcriptional regulator, Fis family
  Ddes_1433: hypothetical protein

Regulon: DVU2827 regulon
Biological process: Pyruvate metabolism
Regulator family: Fis
Regulator locus tag: Ddes_1434
Regulog: DVU2827 - Desulfovibrionales
